Kluyveromyces_marxianus-GEM: Purine metabolism
Organism: Kluyveromyces marxianus
75 reactions and 62 genes.

1. ATP phosphohydrolase (r_0440), EC 3.6.1.3, 3.6.1.5, 3.6.1.8, 3.6.1.15
   ATP + H2O => ADP + H+ + phosphate  (cytoplasm)
   Genes: CHD1 or ISW1 or ISW2 or MOT1 or MYO2 or SNF2 or YND1
   KEGG R00086

2. ATP phosphohydrolase (r_0441), EC 3.6.1.3, 3.6.1.5, 3.6.1.8, 3.6.1.15
   ATP + H2O => ADP + H+ + phosphate  (mitochondrion)
   Genes: MOT1 or MYO2
   KEGG R00086

3. dGTP:pyruvate 2-O-phosphotransferase (r_0442), EC 2.7.1.40
   dGDP + 2 H+ + phosphoenolpyruvate => dGTP + pyruvate  (cytoplasm)
   Genes: CDC19
   KEGG R01858

4. 2'-Deoxyguanosine 5'-triphosphate diphosphohydrolase (r_0485), EC 3.6.1.19
   dGTP + H2O => dGMP + diphosphate + 2 H+  (cytoplasm)
   Genes: GDA1 or HAM1 or YND1
   KEGG R01855

5. 2'-Deoxyguanosine 5'-monophosphate phosphohydrolase (r_0487), EC 3.1.3.5
   dGMP + H2O => 2'-deoxyguanosine + phosphate  (cytoplasm)
   Genes: ISN1 or SDT1
   KEGG R01968

6. Deoxyguanosine:orthophosphate ribosyltransferase (r_0488), EC 2.4.2.1, 2.4.2.4
   2'-deoxyguanosine + phosphate => 2-deoxy-D-ribose 1-phosphate + guanine  (cytoplasm)
   Genes: PNP1
   KEGG R01969

7. Guanine aminohydrolase (r_0484), EC 3.5.4.3
   guanine + H+ + H2O => 9H-xanthine + ammonium  (cytoplasm)
   Genes: GUD1
   KEGG R01676

8. ATP diphosphate-lyase (cyclizing; 3',5'-cyclic-AMP-forming) (r_0443), EC 4.6.1.1
   ATP => 3,5-cyclic AMP + diphosphate  (cytoplasm)
   Genes: CYR1
   KEGG R00089

9. adenosine 3',5'-phosphate 5'-nucleotidohydrolase (r_0451), EC 3.1.4.17, 3.1.4.53
   3,5-cyclic AMP + H2O => AMP + H+  (cytoplasm)
   Genes: PDE1 or PDE2
   KEGG R00191

10. ADP phosphohydrolase (r_0444), EC 3.6.1.5
   ADP + H2O => AMP + H+ + phosphate  (cytoplasm)
   Genes: YND1
   KEGG R00122

11. ADP:ATP adenylyltransferase (r_0445), EC 2.7.7.53
   ADP + ATP + H+ => P(1),P(4)-bis(5-adenosyl) tetraphosphate + phosphate  (cytoplasm)
   Genes: APA2
   KEGG R00126

12. ATP:AMP phosphotransferase (r_0446), EC 2.7.4.3
   AMP + ATP => 2 ADP  (cytoplasm)
   Genes: ADK1 or ADK2
   KEGG R00127

13. AMP aminohydrolase (r_0447), EC 3.5.4.6, 3.5.4.17
   AMP + H+ + H2O => ammonium + IMP  (cytoplasm)
   Genes: AMD1
   KEGG R00181

14. Inosine 5'-monophosphate phosphohydrolase (r_0469), EC 3.1.3.5
   H2O + IMP => inosine + phosphate  (cytoplasm)
   Genes: ISN1 or SDT1
   KEGG R01126

15. inosine:phosphate alpha-D-ribosyltransferase (r_0486), EC 2.4.2.1, 2.4.2.15
   inosine + phosphate <=> alpha-D-ribose 1-phosphate + hypoxanthine  (cytoplasm)
   Genes: PNP1
   KEGG R01863

16. Adenosine:phosphate alpha-D-ribosyltransferase (r_0482), EC 2.4.2.1
   adenosine + phosphate <=> adenine + alpha-D-ribose 1-phosphate  (cytoplasm)
   Genes: PNP1
   KEGG R01561

17. Adenine aminohydrolase (r_0479), EC 3.5.4.2
   adenine + H+ + H2O => ammonium + hypoxanthine  (cytoplasm)
   Genes: AAH1
   KEGG R01244

18. IMP 1,2-hydrolase (decyclizing) (r_0470), EC 2.1.2.3, 3.5.4.10
   H2O + IMP <=> phosphoribosyl-formamido-carboxamide  (cytoplasm)
   Genes: ADE17
   KEGG R01127

19. IMP:NAD+ oxidoreductase (r_0471), EC 1.1.1.205
   H2O + IMP + NAD <=> H+ + NADH + xanthosine-5-phosphate  (cytoplasm)
   Genes: IMD4
   KEGG R01130

20. Xanthosine-5'-phosphate:ammonia ligase (AMP-forming) (r_0476), EC 6.3.4.1, 6.3.5.2
   ammonium + ATP + xanthosine-5-phosphate => AMP + diphosphate + GMP + 2 H+  (cytoplasm)
   Genes: GUA1
   KEGG R01230

21. ATP:GMP phosphotransferase (r_0454), EC 2.7.4.8
   ATP + GMP => ADP + GDP  (cytoplasm)
   Genes: GUK1
   KEGG R00332

22. Guanosine 5'-monophosphate phosphohydrolase (r_0474), EC 3.1.3.5
   GMP + H2O => guanosine + phosphate  (cytoplasm)
   Genes: ISN1 or SDT1
   KEGG R01227

23. guanosine:phosphate alpha-D-ribosyltransferase (r_0494), EC 2.4.2.1, 2.4.2.15
   guanosine + phosphate => alpha-D-ribose 1-phosphate + guanine  (cytoplasm)
   Genes: PNP1
   KEGG R02147

24. GMP:diphosphate 5-phospho-alpha-D-ribosyltransferase (r_0475), EC 2.4.2.7, 2.4.2.8, 2.4.2.22
   diphosphate + GMP => guanine + PRPP  (cytoplasm)
   Genes: APT1 or HPT1 or XPT1
   KEGG R01229

25. 5-phosphoribosylamine:diphosphate phospho-alpha-D-ribosyltransferase (glutamate-amidating) (r_0467), EC 2.4.2.14
   H2O + L-glutamine + PRPP => 5-phosphoribosylamine + diphosphate + L-glutamate  (cytoplasm)
   Genes: ADE4
   KEGG R01072

26. 5-Phospho-D-ribosylamine:glycine ligase (ADP-forming) (r_0505), EC 6.3.4.13
   5-phosphoribosylamine + ATP + L-glycine => 5-phospho-ribosyl-glycineamide + ADP + H+ + phosphate  (cytoplasm)
   Genes: ADE57
   KEGG R04144

27. 10-Formyltetrahydrofolate:5'-phosphoribosylglycinamide formyltransferase (r_0508), EC 2.1.2.2
   10-formyl-THF + 5-phospho-ribosyl-glycineamide + H+ => 5-phosphoribosyl-N-formylglycineamide + THF  (cytoplasm)
   Genes: ADE57 or ADE8
   KEGG R04325

28. 5'-Phosphoribosylformylglycinamide:L-glutamine amido-ligase (ADP-forming) (r_0510), EC 6.3.5.3
   5-phosphoribosyl-N-formylglycineamide + ATP + H2O + L-glutamine => 5-phosphoribosyl-N-formylglycineamidine + ADP + H+ + L-glutamate + phosphate  (cytoplasm)
   Genes: ADE6
   KEGG R04463

29. 2-(Formamido)-N1-(5-phosphoribosyl)acetamidine cyclo-ligase (ADP-forming) (r_0506), EC 6.3.3.1
   5-phosphoribosyl-N-formylglycineamidine + ATP => 5-phosphoribosyl-5-aminoimidazole + ADP + H+ + phosphate  (cytoplasm)
   Genes: ADE57
   KEGG R04208

30. 1-(5-phospho-D-ribosyl)-5-amino-4-imidazolecarboxylate carboxy-lyase (r_0507), EC 4.1.1.21
   5-phosphoribosyl-5-aminoimidazole + CO2 => 2 H+ + phosphoribosyl-carboxy-aminoimidazole  (cytoplasm)
   Genes: ADE2
   KEGG R04209

31. 1-(5-Phosphoribosyl)-5-amino-4-carboxyimidazole:L-aspartate ligase (ADP-forming) (r_0513), EC 6.3.2.6
   ATP + L-aspartate + phosphoribosyl-carboxy-aminoimidazole => 5-phosphoribosyl-4-(N-succinocarboxamide)-5-aminoimidazole + ADP + H+ + phosphate  (cytoplasm)
   Genes: ADE1
   KEGG R04591

32. 1-(5'-Phosphoribosyl)-5-amino-4-(N-succinocarboxamide)-imidazole AMP-lyase (r_0511), EC 4.3.2.2
   5-phosphoribosyl-4-(N-succinocarboxamide)-5-aminoimidazole <=> AICAR + fumarate  (cytoplasm)
   Genes: ADE13
   KEGG R04559

33. 1-(5'-Phosphoribosyl)-5-amino-4-imidazolecarboxamide:pyrophosphate phosphoribosyltransferase (r_0509), EC 2.4.2.7
   AICAR + diphosphate => 5-amino-4-imidazolecarboxyamide + PRPP  (cytoplasm)
   Genes: APT1
   KEGG R04378

34. 10-Formyltetrahydrofolate:5'-phosphoribosyl-5-amino-4-imidazolecarboxamide formyltransferase (r_0512), EC 2.1.2.3
   10-formyl-THF + AICAR + 2 H+ => phosphoribosyl-formamido-carboxamide + THF  (cytoplasm)
   Genes: ADE17
   KEGG R04560

35. Xanthosine-5'-phosphate:L-glutamine amido-ligase (AMP-forming) (r_0477), EC 6.3.5.2
   ATP + H2O + L-glutamine + xanthosine-5-phosphate => AMP + diphosphate + GMP + 2 H+ + L-glutamate  (cytoplasm)
   Genes: GUA1
   KEGG R01231

36. XMP:pyrophosphate phosphoribosyltransferase (r_0493), EC 2.4.2.8, 2.4.2.22
   diphosphate + xanthosine-5-phosphate => 9H-xanthine + PRPP  (cytoplasm)
   Genes: HPT1 or XPT1
   KEGG R02142

37. Xanthosine 5'-phosphate phosphohydrolase (r_0500), EC 3.1.3.5
   H2O + xanthosine-5-phosphate => phosphate + xanthosine  (cytoplasm)
   Genes: ISN1 or SDT1
   KEGG R02719

38. Xanthosine:orthophosphate ribosyltransferase (r_0495), EC 2.4.2.1, 2.4.2.-
   phosphate + xanthosine => 9H-xanthine + alpha-D-ribose 1-phosphate  (cytoplasm)
   Genes: PNP1
   KEGG R02297

39. IMP:diphosphate phospho-D-ribosyltransferase (r_0472), EC 2.4.2.8
   diphosphate + IMP => hypoxanthine + PRPP  (cytoplasm)
   Genes: HPT1 or XPT1
   KEGG R01132

40. IMP:L-aspartate ligase (GDP-forming) (r_0473), EC 6.3.4.4
   GTP + IMP + L-aspartate => adenylo-succinate + GDP + 3 H+ + phosphate  (cytoplasm)
   Genes: KLMA_50610
   KEGG R01135

41. N6-(1,2-dicarboxyethyl)AMP AMP-lyase (fumarate-forming) (r_0468), EC 4.3.2.2
   adenylo-succinate => AMP + fumarate  (cytoplasm)
   Genes: ADE13
   KEGG R01083

42. Adenosine 5'-monophosphate phosphohydrolase (r_0448), EC 3.1.3.5
   AMP + H2O => adenosine + phosphate  (cytoplasm)
   Genes: ISN1 or SDT1
   KEGG R00183

43. ATP:adenosine 5'-phosphotransferase (r_0449), EC 2.7.1.20, 2.7.1.74
   adenosine + ATP => ADP + AMP + H+  (cytoplasm)
   Genes: ADO1 or URK1
   KEGG R00185

44. Adenosine aminohydrolase (r_0481), EC 3.5.4.4
   adenosine + H+ + H2O => ammonium + inosine  (cytoplasm)
   Genes: TAD1 or TAD2
   KEGG R01560

45. AMP:diphosphate phospho-D-ribosyltransferase (r_0450), EC 2.4.2.7, 2.4.2.8
   AMP + diphosphate => adenine + PRPP  (cytoplasm)
   Genes: APT1 or HPT1 or XPT1
   KEGG R00190

46. GDP phosphohydrolase (r_0452), EC 3.6.1.5, 3.6.1.6, 3.6.1.42
   GDP + H2O => GMP + H+ + phosphate  (cytoplasm)
   Genes: GDA1 or YND1
   KEGG R00328

47. ATP:GDP phosphotransferase (r_0453), EC 2.7.4.6
   ATP + GDP + H+ <=> ADP + GTP  (cytoplasm)
   Genes: NDK1
   KEGG R00330

48. GTP phosphohydrolase (r_0455), EC 3.6.1.5, 3.6.5.1, 3.6.5.2, 3.6.5.3
   GTP + H2O => GDP + 2 H+ + phosphate  (cytoplasm)
   Genes: DNM1 or FZO1 or GEM1 or GUF1 or MGM1 or RHO2 or SAR1 or VPS1 or YND1
   KEGG R00335

49. GTP diphosphohydrolase (diphosphate-forming); (r_0456), EC 3.6.1.8, 3.6.1.19
   GTP + H2O => diphosphate + GMP + 2 H+  (cytoplasm)
   Genes: GDA1 or HAM1 or YND1
   KEGG R00426

50. GTP:pyruvate 2-O-phosphotransferase (r_0457), EC 2.7.1.40
   GDP + 2 H+ + phosphoenolpyruvate => GTP + pyruvate  (cytoplasm)
   Genes: CDC19
   KEGG R00430

51. GTP diphosphate-lyase (cyclizing; 3',5'-cyclic-GMP-forming) (r_0458), EC 4.6.1.1, 4.6.1.2
   GTP => 3,5-cyclic GMP + diphosphate + H+  (cytoplasm)
   Genes: CYR1
   KEGG R00434

52. Guanosine 3',5'-cyclic phosphate 5'-nucleotidohydrolase (r_0478), EC 3.1.4.17, 3.1.4.35
   3,5-cyclic GMP + H2O => GMP + H+  (cytoplasm)
   Genes: PDE1 or PDE2
   KEGG R01234

53. ITP phosphohydrolase (r_0463), EC 3.6.1.5
   H2O + ITP => H+ + IDP + phosphate  (cytoplasm)
   Genes: YND1
   KEGG R00719

54. IDP phosphohydrolase (r_0465), EC 3.6.1.5, 3.6.1.6
   H2O + IDP => H+ + IMP + phosphate  (cytoplasm)
   Genes: GDA1 or YND1
   KEGG R00961

55. Inosine 5'-triphosphate pyrophosphohydrolase (r_0464), EC 3.6.1.8, 3.6.1.19
   H2O + ITP => diphosphate + H+ + IMP  (cytoplasm)
   Genes: GDA1 or HAM1 or YND1
   KEGG R00720

56. ADP-ribose ribophosphohydrolase (r_0466), EC 3.6.1.13, 3.6.1.21, 3.6.1.-
   ADP-ribose + H2O => AMP + D-ribose 5-phosphate + 2 H+  (cytoplasm)
   Genes: YSA1
   KEGG R01054

57. ATP:dAMP phosphotransferase (r_0480), EC 2.7.4.3, 2.7.4.11
   ATP + dAMP <=> ADP + dADP  (cytoplasm)
   Genes: ADK1 or ADK2 or FAP7
   KEGG R01547

58. 2'-Deoxyadenosine 5'-triphosphate:oxydized-thioredoxin 2'-oxidoreductase (r_0489), EC 1.17.4.2
   ATP + TRX1 => dATP + H2O + TRX1 disulphide  (cytoplasm)
   Genes: TRX2
   KEGG R02014

59. 2'-Deoxyguanosine 5'-triphosphate:oxydized-thioredoxin 2'-oxidoreductase (r_0490), EC 1.17.4.2
   GTP + TRX1 => dGTP + H2O + TRX1 disulphide  (cytoplasm)
   Genes: TRX2
   KEGG R02020

60. 2'-Deoxyadenosine 5'-monophosphate phosphohydrolase (r_0491), EC 3.1.3.5
   dAMP + H2O => 2'-deoxyadenosine + phosphate  (cytoplasm)
   Genes: ISN1 or SDT1
   KEGG R02088

61. Deoxyadenosine aminohydrolase (r_0498), EC 3.5.4.4
   2'-deoxyadenosine + H+ + H2O => 2'-deoxyinosine + ammonium  (cytoplasm)
   Genes: TAD1 or TAD2
   KEGG R02556

62. Deoxyinosine:orthophosphate ribosyltransferase (r_0502), EC 2.4.2.1, 2.4.2.4
   2'-deoxyinosine + phosphate => 2-deoxy-D-ribose 1-phosphate + hypoxanthine  (cytoplasm)
   Genes: PNP1
   KEGG R02748

63. Deoxyadenosine:orthophosphate ribosyltransferase (r_0499), EC 2.4.2.1
   2'-deoxyadenosine + phosphate => 2-deoxy-D-ribose 1-phosphate + adenine  (cytoplasm)
   Genes: PNP1
   KEGG R02557

64. Urate:oxygen oxidoreductase (r_0492), EC 1.7.3.3
   H2O + oxygen + urate => 5-hydroxyisourate + hydrogen peroxide  (cytoplasm)
   Genes: KLMA_20057
   KEGG R02106

65. 5-hydroxyisourate amidohydrolase (r_0514), EC 3.5.2.17
   5-hydroxyisourate + H2O <=> 5-hydroxy-2-oxo-4-ureido-2,5-dihydro-1H-imidazole-5-carboxylate  (cytoplasm)
   Genes: KLMA_60206
   KEGG R06601

66. Allantoin amidohydrolase (r_0497), EC 3.5.2.5
   allantoin + H2O <=> allantoate + H+  (cytoplasm)
   Genes: DAL1
   KEGG R02425

67. Allantoate amidinohydrolase (r_0496), EC 3.5.3.4
   allantoate + H2O => (-)-ureidoglycolate + urea  (cytoplasm)
   Genes: DAL2
   KEGG R02422

68. (S)-ureidoglycolate amidohydrolase (decarboxylating) (r_0459), EC 3.5.3.19
   (-)-ureidoglycolate + 2 H+ + H2O => 2 ammonium + CO2 + glyoxylate  (cytoplasm)
   Genes: DAL3
   KEGG R00469

69. XTP pyrophosphohydrolase (r_0501), EC 3.6.1.19
   H2O + XTP => diphosphate + H+ + xanthosine-5-phosphate  (cytoplasm)
   Genes: GDA1 or HAM1 or YND1
   KEGG R02720

70. guanosine 3'-diphosphate 5'-triphosphate 5'-phosphohydrolase (r_0503), EC 3.6.1.11, 3.6.1.40
   guanosine 3-diphosphate 5-triphosphate + H2O => guanosine 3,5-bis(diphosphate) + H+ + phosphate  (cytoplasm)
   Genes: PPX1
   KEGG R03409

71. 2'-Deoxyinosine-5'-triphosphate pyrophosphohydrolase (r_0504), EC 3.6.1.19
   dITP + H2O => 2'-deoxyinosine 5-phosphate + diphosphate + H+  (cytoplasm)
   Genes: GDA1 or HAM1 or YND1
   KEGG R03531

72. 3'-phosphoadenylyl-sulfate sulfohydrolase; (r_0460), EC 3.6.1.9, 3.6.2.2
   3-phospho-5-adenylyl sulfate + H2O => adenosine 3',5'-bismonophosphate + 2 H+ + sulphate  (cytoplasm)
   Genes: NPP1
   KEGG R00507

73. ATP:sulfate adenylyltransferase (r_0462), EC 2.7.7.4
   ATP + H+ + sulphate => 5-adenylyl sulfate + diphosphate  (cytoplasm)
   Genes: MET3
   KEGG R00529

74. ATP:adenylylsulfate 3'-phosphotransferase (r_0461), EC 2.7.1.25
   5-adenylyl sulfate + ATP => 3-phospho-5-adenylyl sulfate + ADP + H+  (cytoplasm)
   Genes: MET14
   KEGG R00509

75. APS:ATP adenylyltransferase (r_0483), EC 2.7.7.53
   5-adenylyl sulfate + ATP => P(1),P(4)-bis(5-adenosyl) tetraphosphate + sulphate  (cytoplasm)
   Genes: APA2
   KEGG R01618

Genes: CHD1, ISW1, ISW2, MOT1, MYO2, SNF2, YND1, CDC19, CYR1, APA2, ADK1, ADK2, AMD1, ISN1, SDT1, ADO1, URK1, APT1, HPT1, XPT1, PDE1, PDE2, GDA1, NDK1, GUK1, DNM1, FZO1, GEM1, GUF1, MGM1, RHO2, SAR1, VPS1, HAM1, DAL3, NPP1, MET14, MET3, YSA1, ADE4, ADE13, ADE17, IMD4, KLMA_50610, GUA1, AAH1, FAP7, TAD1, TAD2, PNP1, GUD1, TRX2, KLMA_20057, DAL2, DAL1, PPX1, ADE57, ADE2, ADE8, ADE6, ADE1, KLMA_60206